Organism: Mycobacterium tuberculosis (strain ATCC 25618 / H37Rv)

Member: Probable cytochrome c oxidase subunit 1, gene ctaD (Rv3043c), UniProt P9WP71, EC 7.1.1.9
  4 Fe(II)-[cytochrome c] + O2 + 8 H(+)(in) = 4 Fe(III)-[cytochrome c] + 2 H2O + 4 H(+)(out) [RHEA:11436]
  Location: Cell membrane; Multi-pass membrane protein

Pathway: oxidative phosphorylation (energy metabolism) in Mycobacterium tuberculosis (strain ATCC 25618 / H37Rv).
